MNXR148904: (S)-cheilanthifoline, NADPH:oxygen oxidoreductase (methylenedioxy-bridge-forming)

Reaction: (S)-cheilanthifoline (MNXM1968) + H(+) (MNXM1) + O2 (MNXM735438) + NADPH (MNXM738702) = (S)-stylopine (MNXM2760) + NADP(+) (MNXM5) + 2 H2O (WATER)
Mass and charge balanced.
Compounds:
- (S)-cheilanthifoline (MNXM1968; chebi:16233), C19H19NO4, charge 0, SMILES COC1=CC2=C(C=C1O)[C@@H]1CC3=C(CN1CC2)C1=C(C=C3)OCO1
- H(+) (MNXM1; mnx:PROTON), H, charge 1, SMILES [H+]
- O2 (MNXM735438; chebi:15379), O2, charge 0, SMILES O=O
- NADPH (MNXM738702; chebi:57783), C21H26N7O17P3, charge -4, SMILES NC(=O)C1=CN([C@@H]2O[C@H](COP(=O)([O-])OP(=O)([O-])OC[C@H]3O[C@@H](N4C=NC5=C4N=CN=C5N)[C@H](OP(=O)([O-])[O-])[C@@H]3O)[C@@H](O)[C@H]2O)C=CC1
- (S)-stylopine (MNXM2760; chebi:18285), C19H17NO4, charge 0, SMILES C1=C2C[C@H]3C4=C(C=C5OCOC5=C4)CCN3CC2=C2OCOC2=C1
- NADP(+) (MNXM5; chebi:58349), C21H25N7O17P3, charge -3, SMILES NC(=O)C1=CC=C[N+]([C@@H]2O[C@H](COP(=O)([O-])OP(=O)([O-])OC[C@H]3O[C@@H](N4C=NC5=C4N=CN=C5N)[C@H](OP(=O)([O-])[O-])[C@@H]3O)[C@@H](O)[C@H]2O)=C1
- H2O (WATER; mnx:WATER), H2O, charge 0, SMILES [H]O[H]
EC numbers: 1.14.21.1 (Transferred entry: 1.14.19.64)

The same reaction in each source database:
- ModelSEED rxn03206 ((S)-cheilanthifoline, NADPH:oxygen oxidoreductase (methylenedioxy-bridge-forming); (S)-cheilanthifoline oxidase (methylenedioxy-bridge-forming); (S)-cheilanthifoline, NADPH:oxygen oxidoreductase; (S)-cheilanthifoline,NADPH:oxygen oxidoreductase (methylenedioxy-bridge-forming); (S)-stylopine synthase; (methylenedioxy-bridge-forming); R04690): 2 H2O + NADP + Stylopine = NADPH + O2 + H+ + (S)-Cheilanthifoline
- ModelSEED rxn16895 ((S)-cheilanthifoline,NADPH:oxygen oxidoreductase (methylenedioxy-bridge-forming); (S)-cheilanthifoline oxidase (methylenedioxy-bridge-forming); (S)-cheilanthifoline, NADPH:oxygen oxidoreductase; (S)-cheilanthifoline, NADPH:oxygen oxidoreductase (methylenedioxy-bridge-forming); (S)-stylopine synthase; (methylenedioxy-bridge-forming); 1.1.3.32-RXN.v): NADPH + O2 + H+ + (S)-Cheilanthifoline = 2 H2O + NADP + Stylopine
